Hdac3 (MGI:MGI:1343091)
Organism: Mus musculus
Type: Gene Ontology causal activity model

Annotated activities:
- Hdac3 has DNA binding [PMID 14980219]
- Hdac3 has chromatin DNA binding [PMID 18458156]
- Hdac3 has chromatin binding [PMID 24565863]
- Hdac3 has histone deacetylase activity [PMID 17464331]
- Hdac3 acts causally upstream of or within negative regulation of transcription by RNA polymerase II (occurs in cardioblast; input Tnni2; input Tnnt2; input Myh7) [PMID 24565863]
- Hdac3 acts causally upstream of or within circadian regulation of gene expression [PMID 19037247]
- Hdac3 acts causally upstream of or within obsolete negative regulation of DNA-binding transcription factor activity (input Tbx5) [PMID 24565863]
- Hdac3 acts causally upstream of or within regulation of mitotic cell cycle [PMID 10542131]
- Hdac3 acts causally upstream of or within regulation of multicellular organism growth [PMID 19037247]
- Hdac3 acts causally upstream of or within negative regulation of transcription by RNA polymerase II (occurs in osteoblast; input Bglap) [PMID 19463978]
- Hdac3 acts causally upstream of or within negative regulation of transcription by RNA polymerase II [PMID 17158926]
- Hdac3 acts causally upstream of or within negative regulation of cardiac muscle cell differentiation (occurs in cardioblast) [PMID 24565863]
- Hdac3 has protein binding; input Hr [PMID 11641275]
- Hdac3 has protein binding; input Smyd1 [PMID 11923873]
- Hdac3 has protein binding; input Wdtc1 [PMID 17767906]
- Hdac3 has protein binding; input Nfatc1; occurs in osteoblast [PMID 19463978]
- Hdac3 has protein binding; input Ncor1 [PMID 19037247]
- Hdac3 has protein binding [PMID 27798112]
- Hdac3 has protein binding; input Cbfa2t2 [PMID 16227606]
- Hdac3 has protein binding; input Runx1t1 [PMID 16227606]
- Hdac3 has protein lysine deacetylase activity; input Tbx5 [PMID 24565863]
- Hdac3 has protein lysine deacetylase activity; input Kat2b [PMID 17158926]
- Hdac3 has protein lysine deacetylase activity; input Ep300 [PMID 17158926]
- Hdac3 has protein lysine deacetylase activity [PMID 27798112]
- Hdac3 has protein lysine deacetylase activity; input Mef2d [PMID 17158926]
- Hdac3 has transcription factor binding; input Mef2d [PMID 17158926]
- Hdac3 has transcription factor binding; input Mef2b [PMID 17158926]
Other statements:
- Hdac3 (located in cytoplasm) [PMID 17158926]
- Hdac3 (located in cytosol) [PMID 27798112]
- Hdac3 (located in nucleus) [PMID 27798112]